Chromium (VI): biotransformation pathway (enviPath, EAWAG-BBD)

Hexavalent chromium (Cr(VI)) is found together with a variety of aromatic compounds in a number of contaminated sites, including groundwater aquifers, lake and river sediments, and soils. Cr(VI) and its organic copollutants often originate from industrial sources such as leather tanning, photographic-film making, wood preservation, car manufacturing, petroleum refining, and agricultural activity ([http://www.ncbi.nlm.nih.gov/pubmed/11337838|Nkhalambayausi-Chirwa and Wang, 2001]). A common pathway for Cr(VI) reduction to the less toxic Cr(III) is done through the unstable Cr(V) intermediate ([http://www.ncbi.nlm.nih.gov/pubmed/11348688|Cervantes et al, 2001]). This reduction is carried out by many different chromium resistant microorganisms. A less common Cr(VI) reduction involves simultaneous Cr(VI) reduction and phenol degradation, which was observed in a fixed-film bioreactor consisting of a coculture of Pseudomonas putida DMP-1 and Escherichia coli ATCC 33456 ([http://www.ncbi.nlm.nih.gov/pubmed/11337838|Nkhalambayausi-Chirwa and Wang, 2001]). E. coli reduces Cr(VI) under both aerobic and anaerobic conditions ([http://www.ncbi.nlm.nih.gov/pubmed/8285683|Shen and Wang, 1993]), while P. putida is an obligate aerobe capable of degrading phenol (Wang Y. T. and Qu M. Substrate interactions during biodegradation of phenols by a Pseudomonas sp. Proceeding of the 65th Annual Water Environment Federation Conference and Technical Exposition (Alexandria, VA) (1992) 63.). Nkhalambayausi-Chirwa and Wang (2001) believe the spatial and physiological heterogeneity introduced within microbial communities by the formation of biofilms may enhance Cr(VI) reduction by E. coli within the quasi-anaerobic interior of the biofilm while supporting maximum growth of P. putida along the more aerobic surface layers.